Curated chemical-gene interactions, Comparative Toxicogenomics Database
Organism: Gallus gallus

Interactions in context:
- the compound inhibits the reaction [[6-fluorotestosterone co-treated with Norgestrel] binds to and results in increased activity of AR protein] (PMID 33049310)
- the compound binds to and results in increased activity of ESR1 protein (PMID 33049310)

Compound: ethafluralin (MeSH C027392)
